Organism: Homo sapiens
Source: CollecTRI2 (part 2 of 2)
Regulator class: DNA-binding transcription factor
Content: signed links from curated resources and from text mining of abstracts (ExTRI2); counts in brackets are statements of an increase or a decrease

Activated targets, continued:
- SMAD4: ExTRI2; PMID 23749643
- SMYD3: ExTRI2 (2 up, 0 down); PMID 32291411
- SNAI1: ExTRI2; PMID 21996677, 37563143, 29074488
- SNAI2: ExTRI2; PMID 29074488
- SOD2: ExTRI2 (6 up, 0 down); PMID 17322295, 35301432, 35472707, 19147445, 29359806, 26303481
- SOX2: ExTRI2 (10 up, 0 down); PMID 25271810, 36804853, 28079892, 21947321, 31591207, 33762574, 34976166, 19755485 and 4 more
- SOX9: ExTRI2 (4 up, 0 down); PMID 24661907, 23334958, 20404338, 17907154, 18077449
- SPARC: ExTRI2; PMID 35175782
- SPHK1: ExTRI2, DoRothEA_A (4 up, 0 down); PMID 25805832, 18055454, 37634735, 18261991
- SPINT1 (serine peptidase inhibitor, Kunitz type 1): ExTRI2; PMID 31436357, 36421334
- SPP1 (secreted phosphoprotein 1): ExTRI2 (3 up, 0 down); PMID 7213098, 34052625, 32032472
- SPRY1: ExTRI2; PMID 29533927
- SRC: ExTRI2 (2 up, 0 down); PMID 23563312
- STAT3: ExTRI2; PMID 25565665
- STAT5B: ExTRI2; PMID 35411230
- STC1: ExTRI2; PMID 32162740
- TAGLN: ExTRI2, NTNU Curated (4 up, 0 down); PMID 24464808
- TEK: ExTRI2, GEREDB (7 up, 0 down); PMID 15192019, 15851592, 10495286, 9000051, 11747073
- TENM1: ExTRI2 (4 up, 0 down); PMID 35054927, 35625843
- TERF1 (telomeric repeat binding factor 1): ExTRI2 (2 up, 0 down); PMID 37070589
- TERF2: ExTRI2 (2 up, 0 down); PMID 37070589
- TET1: ExTRI2; PMID 25517638, 32983650
- TFRC: ExTRI2; PMID 18508787
- TGFA: ExTRI2 (2 up, 0 down); PMID 24486412, 36831657, 33867843, 35405577
- TGFB1: ExTRI2; PMID 24464808, 35659268
- TH: ExTRI2; PMID 12011461
- THBS1: ExTRI2 (2 up, 0 down); PMID 26503986, 28087645
- TM4SF1: ExTRI2; PMID 34118595
- TNF: ExTRI2 (5 up, 0 down); PMID 23860500, 15964822, 26642431, 25565665, 37933447
- TNFRSF10B: ExTRI2 (4 up, 0 down); PMID 18544564
- TNFSF10: ExTRI2 (2 up, 1 down); PMID 24656769, 29796174, 18511933
- TUBB3: ExTRI2 (2 up, 0 down); PMID 24661907, 25244496
- TWIST1: ExTRI2 (2 up, 0 down); PMID 17873906, 28599281, 24840636
- TYMP: ExTRI2 (2 up, 0 down); PMID 16900513, 12209691
- UCP1: ExTRI2; PMID 26572826
- VCAM1: ExTRI2, GEREDB; PMID 18451309, 25557133
- VCAN: ExTRI2; PMID 19748976
- VEGFA: ExTRI2, HTRI, TRRUST, GEREDB, NTNU Curated, DoRothEA_A (112 up, 6 down); PMID 11912213, 11301389, 11751212, 16900513, 19080330, 15156561, 16920734, 15192019 and 122 more
- VEGFC: ExTRI2; PMID 24473118
- VEGFD: ExTRI2 (3 up, 0 down); PMID 35261785, 32965071
- VPS11: ExTRI2; PMID 23509317
- WNT10B: ExTRI2; PMID 23900840
- WT1: ExTRI2 (4 up, 0 down); PMID 30090327, 30468780
- YAP1: ExTRI2 (4 up, 0 down); PMID 28848049, 34655812
- ZBTB7A: ExTRI2 (2 up, 0 down); PMID 25192290
- ZEB1: ExTRI2; PMID 28088787
- ZNF148: ExTRI2; PMID 27119229
- ZNF217: ExTRI2 (3 up, 0 down); PMID 21483406

Repressed targets (95):
- AHR (aryl hydrocarbon receptor): ExTRI2, GEREDB (1 up, 2 down); PMID 17968679
- ALB (albumin): ExTRI2; PMID 37033734
- ALDH1A1 (aldehyde dehydrogenase 1 family member A1): ExTRI2; PMID 35004266
- ANK1 (ankyrin 1): ExTRI2; PMID 20496369
- ANKH (ANKH inorganic pyrophosphate transport regulator): ExTRI2; PMID 20496369
- AR (androgen receptor): ExTRI2 (0 up, 2 down); PMID 29022906, 26342197
- ATP6V0D2 (ATPase H+ transporting V0 subunit d2): ExTRI2; PMID 36681680
- AURKB (aurora kinase B): ExTRI2; PMID 35159310
- BASP1 (brain abundant membrane attached signal protein 1): ExTRI2; PMID 30090327
- BAX (BCL2 associated X, apoptosis regulator): ExTRI2; PMID 26992434, 35117160
- BCL2 (BCL2 apoptosis regulator): ExTRI2 (1 up, 1 down); PMID 28079892, 20513003, 28000962, 21364630
- BOLA3 (bolA family member 3): ExTRI2; PMID 30759996
- BRD9 (bromodomain containing 9): ExTRI2 (0 up, 2 down); PMID 34415102
- CA12 (carbonic anhydrase 12): ExTRI2; PMID 25866226
- CD46 (CD46 molecule): ExTRI2; PMID 23213445
- CDH1 (cadherin 1): ExTRI2 (0 up, 6 down); PMID 23147251, 36116043, 26842802
- CDKN1A (cyclin dependent kinase inhibitor 1A): ExTRI2 (3 up, 2 down); PMID 26876207, 33811248, 24599965, 30784290
- CHCHD4 (coiled-coil-helix-coiled-coil-helix domain containing 4): ExTRI2; PMID 30338240
- COL18A1 (collagen type XVIII alpha 1 chain): ExTRI2; PMID 29615467
- COX4I1 (cytochrome c oxidase subunit 4I1): ExTRI2; PMID 30338240
- CPT1A (carnitine palmitoyltransferase 1A): ExTRI2; PMID 34433035, 24503013
- CYBB (cytochrome b-245 beta chain): ExTRI2; PMID 23610397
- CYP1A1 (cytochrome P450 family 1 subfamily A member 1): ExTRI2 (2 up, 1 down); PMID 17968679
- CYP51A1 (cytochrome P450 family 51 subfamily A member 1): ExTRI2, NTNU Curated (0 up, 2 down); PMID 24353279
- CYP7A1 (cytochrome P450 family 7 subfamily A member 1): ExTRI2 (0 up, 2 down); PMID 29363499, 24421394
- DNMT1 (DNA methyltransferase 1): ExTRI2 (3 up, 1 down); PMID 29721188, 29920222
- ENO1 (enolase 1): ExTRI2, GEREDB; PMID 18423372
- EP300 (EP300 lysine acetyltransferase): ExTRI2 (1 up, 1 down); PMID 35839978
- ESR1 (estrogen receptor 1): ExTRI2 (0 up, 2 down); PMID 27323688
- ESRRA (estrogen related receptor alpha): ExTRI2; PMID 31430204
- FASLG (Fas ligand): ExTRI2; PMID 30156910
- FGF2 (fibroblast growth factor 2): ExTRI2 (1 up, 1 down); PMID 28079892, 29268860, 25758454
- FGF23 (fibroblast growth factor 23): ExTRI2; PMID 33049075
- FN1 (fibronectin 1): ExTRI2 (1 up, 1 down); PMID 36404595, 19439736
- GNA14 (G protein subunit alpha 14): ExTRI2; PMID 32235007, 23418310
- HBG1 (hemoglobin subunit gamma 1): ExTRI2; PMID 35732606
- HIF1A (hypoxia inducible factor 1 subunit alpha): ExTRI2 (2 up, 10 down); PMID 20513003, 33024109, 29986746, 34161303, 37748649, 14744852, 33364040, 23610397 and 2 more
- HIF1A-AS2 (HIF1A antisense RNA 2): ExTRI2 (1 up, 1 down); PMID 14744852
- HINT2 (histidine triad nucleotide binding protein 2): ExTRI2; PMID 28088787
- HOXA10 (homeobox A10): ExTRI2; PMID 33419445
- HOXA11 (homeobox A11): ExTRI2; PMID 33419445
- HRG (histidine rich glycoprotein): ExTRI2 (4 up, 1 down); PMID 29266399
- HTATIP2 (HIV-1 Tat interactive protein 2): ExTRI2 (0 up, 2 down); PMID 29654226, 26957312
- ID1 (inhibitor of DNA binding 1): ExTRI2; PMID 27459117
- IFI27 (interferon alpha inducible protein 27): ExTRI2; PMID 33116584
- IFNB1 (interferon beta 1): ExTRI2; PMID 35995140
- IGFBP3 (insulin like growth factor binding protein 3): ExTRI2; PMID 34824343
- INSRR (insulin receptor related receptor): ExTRI2; PMID 36681680
- JAG2 (jagged canonical Notch ligand 2): ExTRI2; PMID 27821476
- JUN (Jun proto-oncogene, AP-1 transcription factor subunit): ExTRI2 (1 up, 1 down); PMID 25565665, 28709643
- KDM1A (lysine demethylase 1A): SIGNOR (0 up, 3 down); PMID 32938217
- KHK (ketohexokinase): ExTRI2 (0 up, 3 down); PMID 32733884
- KIT (KIT proto-oncogene, receptor tyrosine kinase): ExTRI2; PMID 36681680
- KRT19 (keratin 19): ExTRI2; PMID 26510548
- MARCO (macrophage receptor with collagenous structure): ExTRI2 (1 up, 1 down); PMID 27671111
- MDM2 (MDM2 proto-oncogene): ExTRI2; PMID 19920202
- MIR33A (microRNA 33a): ExTRI2; PMID 27460728
- MMACHC (metabolism of cobalamin associated C): ExTRI2; PMID 35636712
- MNT (MAX network transcriptional repressor): ExTRI2; PMID 21440549
- NBN (nibrin): ExTRI2 (0 up, 2 down); PMID 17024177
- NBR1 (NBR1 autophagy cargo receptor): ExTRI2; PMID 25440060
- NDRG1 (N-myc downstream regulated 1): ExTRI2, GEREDB (1 up, 1 down); PMID 18508787, 27459117
- NDUFB10 (NADH:ubiquinone oxidoreductase subunit B10): ExTRI2; PMID 30338240
- NNT (nicotinamide nucleotide transhydrogenase): ExTRI2; PMID 33463050
- NR1D1 (nuclear receptor subfamily 1 group D member 1): ExTRI2; PMID 24421394
- NR1H4 (nuclear receptor subfamily 1 group H member 4): ExTRI2; PMID 19187229
- OCLN (occludin): ExTRI2 (0 up, 2 down); PMID 29791586
- P4HB (prolyl 4-hydroxylase subunit beta): ExTRI2; PMID 35301432
- PCSK6 (proprotein convertase subtilisin/kexin type 6): ExTRI2; PMID 23418310
- PECAM1 (platelet and endothelial cell adhesion molecule 1): ExTRI2; PMID 32938724
- PER2 (period circadian regulator 2): ExTRI2; PMID 25591621, 32823749
- PER3 (period circadian regulator 3): ExTRI2; PMID 25591621
- PGF (placental growth factor): ExTRI2 (0 up, 3 down); PMID 28963486
- PHGDH (phosphoglycerate dehydrogenase): ExTRI2; PMID 28951458
- PLA2R1 (phospholipase A2 receptor 1): ExTRI2 (0 up, 2 down); PMID 24657971
- PNMT (phenylethanolamine N-methyltransferase): ExTRI2 (1 up, 1 down); PMID 34320663, 34480587
- PPARA (peroxisome proliferator activated receptor alpha): ExTRI2 (1 up, 2 down); PMID 31430204, 25329697, 34062416
- PPARGC1A (PPARG coactivator 1 alpha): ExTRI2 (1 up, 1 down); PMID 24503013, 31430204
- PPARGC1B (PPARG coactivator 1 beta): ExTRI2; PMID 28709643
- PRKACA (protein kinase cAMP-activated catalytic subunit alpha): ExTRI2 (1 up, 3 down); PMID 22954688, 35672324
- RUNX2 (RUNX family transcription factor 2): ExTRI2, TFactS (5 up, 2 down); PMID 18442887, 33811248, 33748969, 31765607
- SCX (scleraxis bHLH transcription factor): ExTRI2; PMID 26851078
- SIRT1 (sirtuin 1): ExTRI2; PMID 19498162
- SOD1 (superoxide dismutase 1): ExTRI2 (1 up, 2 down); PMID 19528198, 33539264
- SPAG5 (sperm associated antigen 5): ExTRI2; PMID 36111249
- SPRY2 (sprouty RTK signaling antagonist 2): ExTRI2; PMID 28196140
- TFAM (transcription factor A, mitochondrial): ExTRI2 (1 up, 1 down); PMID 28709643
- TFCP2L1 (transcription factor CP2 like 1): ExTRI2; PMID 36681680
- TFDP3 (transcription factor Dp family member 3): ExTRI2; PMID 23212661
- TFPI (tissue factor pathway inhibitor): ExTRI2; PMID 28734156, 26826018
- TJP1 (tight junction protein 1): ExTRI2 (0 up, 2 down); PMID 29791586
- TP53 (tumor protein p53): ExTRI2 (1 up, 5 down); PMID 22447124, 26992434, 19706526, 19920202, 22689594, 34599843
- TP63 (tumor protein p63): ExTRI2; PMID 32476798
- TSLP (thymic stromal lymphopoietin): ExTRI2; PMID 31682627
- ZC3H12A (zinc finger CCCH-type containing 12A): ExTRI2 (1 up, 1 down); PMID 28538180, 28197812

Targets with no sign in the literature, given a positive sign by the database's default rules (75):
- AAK1 (AP2 associated kinase 1): ExTRI2; PMID 36421334
- ABCG2 (ATP binding cassette subfamily G member 2 (JR blood group)): ExTRI2; PMID 22452996
- ACO1 (aconitase 1): ExTRI2; PMID 23395174
- ANGPT1 (angiopoietin 1): ExTRI2; PMID 28079892, 36421334
- ARG2 (arginase 2): ExTRI2; PMID 30307989
- ARID5B (AT-rich interaction domain 5B): ExTRI2; PMID 36421334
- ARRDC3 (arrestin domain containing 3): ExTRI2; PMID 27699500
- ASCL2 (achaete-scute family bHLH transcription factor 2): ExTRI2; PMID 37563143
- AURKA (aurora kinase A): ExTRI2; PMID 31357086, 30669752
- BHLHE40 (basic helix-loop-helix family member e40): DoRothEA_A; PMID 17097563
- BMP4 (bone morphogenetic protein 4): ExTRI2; PMID 20585586
- C1S (complement C1s): ExTRI2; PMID 31436357
- CD24 (CD24 molecule): ExTRI2; PMID 25396735
- CD248 (CD248 molecule): ExTRI2; PMID 29984199
- CD55 (CD55 molecule (Cromer blood group)): ExTRI2; PMID 27043658
- CDKN2A (cyclin dependent kinase inhibitor 2A): ExTRI2; PMID 33811248
- CLIC3 (CLIC family member 3): ExTRI2; PMID 36421334
- COL9A1 (collagen type IX alpha 1 chain): ExTRI2; PMID 25048791
- COX4I2 (cytochrome c oxidase subunit 4I2): ExTRI2; PMID 35740651
- CSF1R (colony stimulating factor 1 receptor): ExTRI2; PMID 20644254
- CYP3A4 (cytochrome P450 family 3 subfamily A member 4): ExTRI2; PMID 26783937
- DDT (D-dopachrome tautomerase): ExTRI2; PMID 24356968
- DPP4 (dipeptidyl peptidase 4): ExTRI2; PMID 31281892
- E2F1 (E2F transcription factor 1): ExTRI2; PMID 23212661
- EFEMP1 (EGF-like fibulin extracellular matrix protein 1): ExTRI2; PMID 27270657
- ERVH48-1 (endogenous retrovirus group 48 member 1, envelope): ExTRI2; PMID 38002309
- ESM1 (endothelial cell specific molecule 1): ExTRI2; PMID 31073279
- FABP1 (fatty acid binding protein 1): ExTRI2; PMID 25305177
- FABP3 (fatty acid binding protein 3): ExTRI2; PMID 25305177
- FABP4 (fatty acid binding protein 4): ExTRI2; PMID 25305177
- FFAR1 (free fatty acid receptor 1): ExTRI2; PMID 34902628
- FGFR3 (fibroblast growth factor receptor 3): ExTRI2; PMID 36421334
- FLVCR1 (FLVCR choline and heme transporter 1): ExTRI2; PMID 24576667
- GATA1 (GATA binding protein 1): ExTRI2; PMID 27587253
- GPX3 (glutathione peroxidase 3): ExTRI2; PMID 31310363
- GPX8 (glutathione peroxidase 8 (putative)): ExTRI2; PMID 25557012
- HDAC1 (histone deacetylase 1): ExTRI2; PMID 27506904
- IL10 (interleukin 10): ExTRI2; PMID 24218148
- IRS1 (insulin receptor substrate 1): GEREDB; PMID 17202795, 15258146
- KLF4 (KLF transcription factor 4): ExTRI2; PMID 28079892, 33762574
- KRT20 (keratin 20): ExTRI2; PMID 25396735
- LOXL2 (lysyl oxidase like 2): ExTRI2; PMID 31148343
- MAPK3 (mitogen-activated protein kinase 3): ExTRI2; PMID 27765951
- MIR10B (microRNA 10b): ExTRI2; PMID 31037150
- MME (membrane metalloendopeptidase): ExTRI2; PMID 27699500
- MTOR (mechanistic target of rapamycin kinase): ExTRI2; PMID 36111249
- NDN (necdin, MAGE family member): ExTRI2; PMID 23785149
- NEDD9 (neural precursor cell expressed, developmentally down-regulated 9): ExTRI2; PMID 31357086
- P4HA1 (prolyl 4-hydroxylase subunit alpha 1): ExTRI2; PMID 35102545
- PER1 (period circadian regulator 1): ExTRI2; PMID 32823749
- PLAUR (plasminogen activator, urokinase receptor): GEREDB; PMID 16778202
- PLOD2 (procollagen-lysine,2-oxoglutarate 5-dioxygenase 2): ExTRI2; PMID 35102545
- POMC (proopiomelanocortin): ExTRI2; PMID 30709906
- PPARG (peroxisome proliferator activated receptor gamma): ExTRI2; PMID 27699500
- RAB27B (RAB27B, member RAS oncogene family): ExTRI2; PMID 32513733
- RALGPS2 (Ral GEF with PH domain and SH3 binding motif 2): ExTRI2; PMID 27699500
- SASH1 (SAM and SH3 domain containing 1): ExTRI2; PMID 36421334
- SCD (stearoyl-CoA desaturase): ExTRI2; PMID 27784428
- SEMA3G (semaphorin 3G): ExTRI2; PMID 33586674
- SLC27A2 (solute carrier family 27 member 2): ExTRI2; PMID 25305177
- SLC2A4 (solute carrier family 2 member 4): ExTRI2, GEREDB; PMID 17202795, 15258146
- SLC6A3 (solute carrier family 6 member 3): ExTRI2; PMID 27663598
- SMPD1 (sphingomyelin phosphodiesterase 1): ExTRI2; PMID 23936314
- SORT1 (sortilin 1): ExTRI2; PMID 36421334
- SREBF1 (sterol regulatory element binding transcription factor 1): ExTRI2; PMID 25180873
- TERT (telomerase reverse transcriptase): ExTRI2, DoRothEA_A; PMID 17699105
- TFF3 (trefoil factor 3): ExTRI2; PMID 22538402
- TGFBI (transforming growth factor beta induced): ExTRI2; PMID 22341602
- TMPRSS6 (transmembrane serine protease 6): ExTRI2; PMID 20966077
- TNFSF11 (TNF superfamily member 11): ExTRI2; PMID 24914685
- TRAF6 (TNF receptor associated factor 6): ExTRI2; PMID 31098335
- USF2 (upstream transcription factor 2, c-fos interacting): TRRUST; PMID 23991099
- VHL (von Hippel-Lindau tumor suppressor): ExTRI2; PMID 17598890
- WNT1 (Wnt family member 1): ExTRI2; PMID 23900840
- YTHDF2 (YTH N6-methyladenosine RNA binding protein F2): ExTRI2; PMID 31735169

Regulator: EPAS1 (endothelial PAS domain protein 1)
